# KDM5A
Organism: Homo sapiens

Complexes listed under this subunit:
1. KDM5A x2 [PDB; PDB:5k4l, PDB:5v9t]
2. HT_SC_Cluster368: KDM5A, MLLT6 [Compleat]